3-sulfopropaldehyde (cpd23071) in ModelSEED biochemistry

formula C3H5O4S, charge -1, mass 138.0; SMILES O=CCCS(=O)(=O)[O-]; InChIKey CZJYONJVHLMKCY-UHFFFAOYSA-M

Synonyms: 3-oxopropane-1-sulfonate; 3-oxopropane-1-sulfonic acid anion; 3-oxopropane-1-sulfonic acid(1-); 3-sulfonatopropanal; 3-sulfopropaldehyde(1-); 3-sulfopropanal; 3-sulfopropanal(1-); 3-sulfopropionaldehyde

MetaCyc CPD-11726; ChEBI 176528

Formed in:
- 2-Oxoglutarate + 3-Aminopropanesulfonate <=> L-Glutamate + 3-sulfopropaldehyde (rxn21136, EC 2.6.1.-)
- (S)-2,3-dihydroxypropane-1-sulfonate => H2O + 3-sulfopropaldehyde (rxn56558)
- NAD + 3-hydroxypropane-1-sulfonate <=> NADH + H+ + 3-sulfopropaldehyde (rxn58826)
Consumed in:
- H2O + 3-sulfopropaldehyde + NAD-P-OR-NOP <=> 2 H+ + 3-sulfopropanoate + NADH-P-OR-NOP (rxn21137)
- H2O + NADP + 3-sulfopropaldehyde => NADPH + 2 H+ + 3-sulfopropanoate (rxn37031)
- H2O + NAD + 3-sulfopropaldehyde => NADH + 2 H+ + 3-sulfopropanoate (rxn37032)